pyrimidine monooxygenase
Rhea reaction RHEA:31587

Enzyme classification: EC 1.14.99.46, pyrimidine monooxygenase
Equation: uracil + FMNH2 + NADH + O2 = (Z)-3-ureidoacrylate + FMN + NAD(+) + H2O + H(+)
Participants:
- uracil: CHEBI:17568; formula C4H4N2O2, charge 0; SMILES O=c1cc[nH]c(=O)[nH]1
- FMNH2 [FMNH2(2−)]: CHEBI:57618; formula C17H21N4O9P, charge -2; SMILES Cc1cc2c(cc1C)N(C[C@H](O)[C@H](O)[C@H](O)COP(=O)([O-])[O-])c1[nH]c(=O)[nH]c(=O)c1N2
- NADH [NADH(2−)]: CHEBI:57945; formula C21H27N7O14P2, charge -2; SMILES NC(=O)C1=CN([C@@H]2O[C@H](COP(=O)([O-])OP(=O)([O-])OC[C@H]3O[C@@H](n4cnc5c(N)ncnc54)[C@H](O)[C@@H]3O)[C@@H](O)[C@H]2O)C=CC1
- O2 [dioxygen]: CHEBI:15379; formula O2, charge 0; SMILES O=O
- (Z)-3-ureidoacrylate [ureidoacrylate]: CHEBI:59891; formula C4H5N2O3, charge -1; SMILES NC(=O)N/C=C\C(=O)[O-]
- FMN [FMN(3−)]: CHEBI:58210; formula C17H18N4O9P, charge -3; SMILES Cc1cc2nc3c(=O)[n-]c(=O)nc-3n(C[C@H](O)[C@H](O)[C@H](O)COP(=O)([O-])[O-])c2cc1C
- NAD(+) [NAD(1−)]: CHEBI:57540; formula C21H26N7O14P2, charge -1; SMILES NC(=O)c1ccc[n+]([C@@H]2O[C@H](COP(=O)([O-])OP(=O)([O-])OC[C@H]3O[C@@H](n4cnc5c(N)ncnc54)[C@H](O)[C@@H]3O)[C@@H](O)[C@H]2O)c1
- H2O [water]: CHEBI:15377; formula H2O, charge 0; SMILES O
- H(+) [hydron]: CHEBI:15378; formula H, charge 1; SMILES [H+]
Reaction SMILES (left to right): O=C1C=CNC(=O)N1.CC1=C(C)C=C2C(=C1)NC1=C(NC(=O)NC1=O)N2C[C@H](O)[C@H](O)[C@H](O)COP(=O)([O-])[O-].NC(=O)C1=CN([C@@H]2O[C@H](COP(=O)([O-])OP(=O)([O-])OC[C@H]3O[C@@H](N4C=NC5=C4N=CN=C5N)[C@H](O)[C@@H]3O)[C@@H](O)[C@H]2O)C=CC1.O=O>>NC(=O)N/C=C\C(=O)[O-].CC1=C(C)C=C2C(=C1)/N=C1/C(=O)[N-]C(=O)N=C1N2C[C@H](O)[C@H](O)[C@H](O)COP(=O)([O-])[O-].NC(=O)C1=CC=C[N+]([C@@H]2O[C@H](COP(=O)([O-])OP(=O)([O-])OC[C@H]3O[C@@H](N4C=NC5=C4N=CN=C5N)[C@H](O)[C@@H]3O)[C@@H](O)[C@H]2O)=C1.[H]O[H].[H+]
Status: approved, chemically balanced.
Gene Ontology function: GO:0052614 uracil oxygenase activity
Cross-references: EcoCyc RXN0-6444; MetaCyc RXN0-6444; KEGG R09936
Comment: Multi-step reaction: RHEA:67852 + RHEA:62360 + RHEA:19761

Enzymes curated in Swiss-Prot (66 proteins, 66 organisms):
- Escherichia coli (strain K12): rutA, Pyrimidine monooxygenase RutA (P75898; experimental; PMID:20369853, PMID:28661684)
- Acinetobacter baylyi (strain ATCC 33305 / BD413 / ADP1): rutA, Pyrimidine monooxygenase RutA (Q6FFZ7; by sequence model)
- Agrobacterium fabrum (strain C58 / ATCC 33970) (Agrobacterium tumefaciens (strain C58)): rutA, Pyrimidine monooxygenase RutA (P58759)
- Bradyrhizobium sp. (strain BTAi1 / ATCC BAA-1182): rutA, Pyrimidine monooxygenase RutA (A5EB33; by sequence model)
- Caulobacter segnis (strain ATCC 21756 / DSM 7131 / JCM 7823 / NBRC 15250 / LMG 17158 / TK0059) (Mycoplana segnis): rutA, Pyrimidine monooxygenase RutA (D5VGV4; by sequence model)
- Caulobacter sp. (strain K31): rutA, Pyrimidine monooxygenase RutA (B0SW63; by sequence model)
- Caulobacter vibrioides (strain ATCC 19089 / CIP 103742 / CB 15) (Caulobacter crescentus): rutA, Pyrimidine monooxygenase RutA (Q9A4N2)
- Caulobacter vibrioides (strain NA1000 / CB15N) (Caulobacter crescentus): rutA, Pyrimidine monooxygenase RutA (B8H1Q4; by sequence model)
- Cronobacter sakazakii (strain ATCC BAA-894) (Enterobacter sakazakii): rutA, Pyrimidine monooxygenase RutA (A7ME52; by sequence model)
- Cronobacter turicensis (strain DSM 18703 / CCUG 55852 / LMG 23827 / z3032): rutA, Pyrimidine monooxygenase RutA (C9Y0S7; by sequence model)
- Enterobacter cloacae subsp. cloacae (strain ATCC 13047 / DSM 30054 / NBRC 13535 / NCTC 10005 / WDCM 00083 / NCDC 279-56): rutA, Pyrimidine monooxygenase RutA (D5CE32; by sequence model)
- Enterobacter sp. (strain 638): rutA, Pyrimidine monooxygenase RutA (A4W925; by sequence model)
- Escherichia coli (strain 55989 / EAEC): rutA, Pyrimidine monooxygenase RutA (B7LFC2; by sequence model)
- Escherichia coli (strain ATCC 33849 / DSM 4235 / NCIMB 12045 / K12 / DH1): rutA, Pyrimidine monooxygenase RutA (C9QZ64; by sequence model)
- Escherichia coli (strain ATCC 8739 / DSM 1576 / NBRC 3972 / NCIMB 8545 / WDCM 00012 / Crooks): rutA, Pyrimidine monooxygenase RutA (B1IV85; by sequence model)
- Escherichia coli (strain B / BL21-DE3): rutA, Pyrimidine monooxygenase RutA (C6EHJ5; by sequence model)
- Escherichia coli (strain B / REL606): rutA, Pyrimidine monooxygenase RutA (C6UFC3; by sequence model)
- Escherichia coli (strain K12 / DH10B): rutA, Pyrimidine monooxygenase RutA (B1X9D3; by sequence model)
- Escherichia coli (strain K12 / MC4100 / BW2952): rutA, Pyrimidine monooxygenase RutA (C4ZQE0; by sequence model)
- Escherichia coli (strain SE11): rutA, Pyrimidine monooxygenase RutA (B6I988; by sequence model)
- Escherichia coli (strain SMS-3-5 / SECEC): rutA, Pyrimidine monooxygenase RutA (B1LIZ3; by sequence model)
- Escherichia coli (strain UTI89 / UPEC): rutA, Pyrimidine monooxygenase RutA (Q1RDK5; by sequence model)
- Escherichia coli O103:H2 (strain 12009 / EHEC): rutA, Pyrimidine monooxygenase RutA (C8U5H4; by sequence model)
- Escherichia coli O111:H- (strain 11128 / EHEC): rutA, Pyrimidine monooxygenase RutA (C8UMM8; by sequence model)
- Escherichia coli O127:H6 (strain E2348/69 / EPEC): rutA, Pyrimidine monooxygenase RutA (B7UNZ5; by sequence model)
- Escherichia coli O139:H28 (strain E24377A / ETEC): rutA, Pyrimidine monooxygenase RutA (A7ZKB7; by sequence model)
- Escherichia coli O150:H5 (strain SE15): rutA, Pyrimidine monooxygenase RutA (D2NGI9; by sequence model)
- Escherichia coli O157:H7: rutA, Pyrimidine monooxygenase RutA (Q8XAU1)
- Escherichia coli O157:H7 (strain EC4115 / EHEC): rutA, Pyrimidine monooxygenase RutA (B5YU53; by sequence model)
- Escherichia coli O157:H7 (strain TW14359 / EHEC): rutA, Pyrimidine monooxygenase RutA (C6UPN4; by sequence model)
- Escherichia coli O17:K52:H18 (strain UMN026 / ExPEC): rutA, Pyrimidine monooxygenase RutA (B7N3G8; by sequence model)
- Escherichia coli O18:K1:H7 (strain IHE3034 / ExPEC): rutA, Pyrimidine monooxygenase RutA (D5CZH2; by sequence model)
- Escherichia coli O1:K1 / APEC: rutA, Pyrimidine monooxygenase RutA (A1A9R7; by sequence model)
- Escherichia coli O26:H11 (strain 11368 / EHEC): rutA, Pyrimidine monooxygenase RutA (C8TNC2; by sequence model)
- Escherichia coli O44:H18 (strain 042 / EAEC): rutA, Pyrimidine monooxygenase RutA (D3H125; by sequence model)
- Escherichia coli O45:K1 (strain S88 / ExPEC): rutA, Pyrimidine monooxygenase RutA (B7MIF9; by sequence model)
- Escherichia coli O55:H7 (strain CB9615 / EPEC): rutA, Pyrimidine monooxygenase RutA (D3QPK5; by sequence model)
- Escherichia coli O6:H1 (strain CFT073 / ATCC 700928 / UPEC): rutA, Pyrimidine monooxygenase RutA (Q8FJ41; by sequence model)
- Escherichia coli O6:K15:H31 (strain 536 / UPEC): rutA, Pyrimidine monooxygenase RutA (Q0TJ55; by sequence model)
- Escherichia coli O7:K1 (strain IAI39 / ExPEC): rutA, Pyrimidine monooxygenase RutA (B7NLB4; by sequence model)
- Escherichia coli O8 (strain IAI1): rutA, Pyrimidine monooxygenase RutA (B7M8Z7; by sequence model)
- Escherichia coli O81 (strain ED1a): rutA, Pyrimidine monooxygenase RutA (B7MTF5; by sequence model)
- Escherichia coli O9:H4 (strain HS): rutA, Pyrimidine monooxygenase RutA (A7ZYW7; by sequence model)
- Gillisella ampelina (strain ATCC BAA-846 / DSM 112012 / S4) (Agrobacterium vitis): rutA, Pyrimidine monooxygenase RutA (B9K4P2; by sequence model)
- Haliangium ochraceum (strain DSM 14365 / JCM 11303 / SMP-2): rutA, Pyrimidine monooxygenase RutA (D0LI58; by sequence model)
- Klebsiella pneumoniae subsp. pneumoniae (strain ATCC 700721 / MGH 78578): rutA, Pyrimidine monooxygenase RutA (A6T7A2; by sequence model)
- Klebsiella variicola (strain 342) (Klebsiella pneumoniae): rutA, Pyrimidine monooxygenase RutA (B5XXN0; by sequence model)
- Klebsiella variicola (strain At-22): rutA, Pyrimidine monooxygenase RutA (D3RKL0; by sequence model)
- Methylobacterium radiotolerans (strain ATCC 27329 / DSM 1819 / JCM 2831 / NBRC 15690 / NCIMB 10815 / 0-1): rutA, Pyrimidine monooxygenase RutA (B1M6B9; by sequence model)
- Methylorubrum extorquens (strain ATCC 14718 / DSM 1338 / JCM 2805 / NCIMB 9133 / AM1) (Methylobacterium extorquens): rutA, Pyrimidine monooxygenase RutA (C5B0U9; by sequence model)
- Methylorubrum extorquens (strain CM4 / NCIMB 13688) (Methylobacterium extorquens): rutA, Pyrimidine monooxygenase RutA (B7KWT7; by sequence model)
- Methylorubrum extorquens (strain DSM 6343 / CIP 106787 / DM4) (Methylobacterium extorquens): rutA, Pyrimidine monooxygenase RutA (C7CM36; by sequence model)
- Methylorubrum extorquens (strain PA1) (Methylobacterium extorquens): rutA, Pyrimidine monooxygenase RutA (A9W3I1; by sequence model)
- Methylorubrum populi (strain ATCC BAA-705 / NCIMB 13946 / BJ001) (Methylobacterium populi): rutA, Pyrimidine monooxygenase RutA (B1ZB15; by sequence model)
- Pantoea ananatis (strain LMG 20103): rutA, Pyrimidine monooxygenase RutA (D4GEU4; by sequence model)
- Pseudomonas savastanoi pv. phaseolicola (strain 1448A / Race 6) (Pseudomonas syringae pv. phaseolicola (strain 1448A / Race 6)): rutA, Pyrimidine monooxygenase RutA (Q48MQ4; by sequence model)
- Pseudomonas syringae pv. syringae (strain B728a): rutA, Pyrimidine monooxygenase RutA (Q4ZXR7; by sequence model)
- Rhizobium rhizogenes (strain K84 / ATCC BAA-868) (Agrobacterium radiobacter): rutA, Pyrimidine monooxygenase RutA (B9JLT9; by sequence model)
- Serratia proteamaculans (strain 568): rutA, Pyrimidine monooxygenase RutA (A8GCT6; by sequence model)
- Shigella dysenteriae serotype 1 (strain Sd197): rutA, Pyrimidine monooxygenase RutA (Q32HQ0; by sequence model)
- Shigella flexneri: rutA, Pyrimidine monooxygenase RutA (Q83LK6; by sequence model)
- Shigella flexneri serotype 5b (strain 8401): rutA, Pyrimidine monooxygenase RutA (Q0T622; by sequence model)
- Shigella flexneri serotype X (strain 2002017): rutA, Pyrimidine monooxygenase RutA (D2AC43; by sequence model)
- Stutzerimonas stutzeri (strain A1501) (Pseudomonas stutzeri): rutA, Pyrimidine monooxygenase RutA (A4VQH4; by sequence model)
- Variovorax paradoxus (strain S110): rutA, Pyrimidine monooxygenase RutA (C5CN79; by sequence model)
- Yersinia enterocolitica serotype O:8 / biotype 1B (strain NCTC 13174 / 8081): rutA, Pyrimidine monooxygenase RutA (A1JMY1; by sequence model)

Literature: PMID:28784589, PMID:20400551, PMID:28661684, PMID:20369853
